Pathway: carnitine metabolism
Organism: Escherichia coli (strain K12)

Class: Amine and polyamine metabolism

Member: Crotonobetainyl-CoA reductase, gene caiA (b0039), UniProt P60584, EC 1.3.8.13
  4-(trimethylamino)butanoyl-CoA + oxidized [electron-transfer flavoprotein] + H(+) = crotonobetainyl-CoA + reduced [electron-transfer flavoprotein] [RHEA:51584] PMID:10978161
  Cofactors: FAD
  Location: Cytoplasm
  Function: Catalyzes the reduction of crotonobetainyl-CoA to gamma-butyrobetainyl-CoA (PubMed:10209289, PubMed:10978161, PubMed:8060125). The electron donor could be the FixA/FixB complex (PubMed:12081978).
  Evidence for the pathway: curator inference
Member: L-carnitine CoA-transferase, gene caiB (b0038), UniProt P31572, EC 2.8.3.21
  crotonobetainyl-CoA + (R)-carnitine = crotonobetaine + (R)-carnitinyl-CoA [RHEA:28526] PMID:11551212
  4-(trimethylamino)butanoyl-CoA + (R)-carnitine = (R)-carnitinyl-CoA + 4-(trimethylamino)butanoate [RHEA:28418] PMID:11551212
  Location: Cytoplasm
  Evidence for the pathway: experimental (PMID:11551212)
Member: Crotonobetaine/carnitine--CoA ligase, gene caiC (b0037), UniProt P31552, EC 6.2.1.48
  4-(trimethylamino)butanoate + ATP + CoA = 4-(trimethylamino)butanoyl-CoA + AMP + diphosphate [RHEA:55960] PMID:18266698
  crotonobetaine + ATP + CoA = crotonobetainyl-CoA + AMP + diphosphate [RHEA:30079] PMID:18266698
  (R)-carnitine + ATP + CoA = (R)-carnitinyl-CoA + AMP + diphosphate [RHEA:28514] PMID:18266698
  Evidence for the pathway: by sequence model
Member: Carnitinyl-CoA dehydratase, gene caiD (b0036), UniProt P31551, EC 4.2.1.149
  (R)-carnitinyl-CoA = crotonobetainyl-CoA + H2O [RHEA:28338] PMID:11551212
  3-hydroxybutanoyl-CoA = (2E)-butenoyl-CoA + H2O [RHEA:45584] PMID:11551212
  Evidence for the pathway: by sequence model
Member: Carnitine operon protein CaiE, gene caiE (b0035), UniProt P39206
  Function: Overproduction of CaiE stimulates the activity of CaiB and CaiD.
Member: L-carnitine/gamma-butyrobetaine antiporter, gene caiT (b0040), UniProt P31553
  4-(trimethylamino)butanoate(in) + (R)-carnitine(out) = 4-(trimethylamino)butanoate(out) + (R)-carnitine(in) [RHEA:29427] PMID:12163501, PMID:20829798, PMID:30846799
  Regulation: Inhibited by the sulfhydryl reagent N-ethylmaleimide, but not by the ionophore carbonyl cyanide m-chlorophenylhydrazone (CCCP).
  Location: Cell inner membrane; Multi-pass membrane protein
  Function: Catalyzes the exchange of L-carnitine for gamma-butyrobetaine (PubMed:12163501, PubMed:20829798, PubMed:30846799). Can also transport D-carnitine and, with lower efficiency, acetyl-L-carnitine and glycine betaine (PubMed:12163501).
  Evidence for the pathway: curator inference (PMID:12163501, PMID:7815937)
Member: Protein FixA, gene fixA (b0041), UniProt P60566
  Function: Required for anaerobic carnitine reduction. May bring reductant to CaiA.
Member: Protein FixB, gene fixB (b0042), UniProt P31574
  Function: Required for anaerobic carnitine reduction. May bring reductant to CaiA.
Member: Carnitine monooxygenase oxygenase subunit, gene yeaW (b1802), UniProt P0ABR7, EC 1.14.13.239
  (R)-carnitine + NADH + O2 + H(+) = (3R)-3-hydroxy-4-oxobutanoate + trimethylamine + NAD(+) + H2O [RHEA:55396] PMID:25440057
  (R)-carnitine + NADPH + O2 + H(+) = (3R)-3-hydroxy-4-oxobutanoate + trimethylamine + NADP(+) + H2O [RHEA:55368] PMID:25440057
  Cofactors: [2Fe-2S] cluster, Fe cation
  Evidence for the pathway: experimental (PMID:25440057)
Member: Carnitine monooxygenase reductase subunit, gene yeaX (b1803), UniProt P76254, EC 1.14.13.239
  (R)-carnitine + NADH + O2 + H(+) = (3R)-3-hydroxy-4-oxobutanoate + trimethylamine + NAD(+) + H2O [RHEA:55396] PMID:25440057
  (R)-carnitine + NADPH + O2 + H(+) = (3R)-3-hydroxy-4-oxobutanoate + trimethylamine + NADP(+) + H2O [RHEA:55368] PMID:25440057
  Cofactors: FMN, [2Fe-2S] cluster
  Function: Converts carnitine to trimethylamine and malic semialdehyde. Can also use gamma-butyrobetaine, choline and betaine as substrates.
  Evidence for the pathway: experimental (PMID:25440057)
